Tetrachlorodibenzodioxin (part 22 of 41)
Mus musculus, Comparative Toxicogenomics Database, MeSH D013749

- [Tetrachlorodibenzodioxin co-treated with Ethinyl Estradiol] results in increased expression of DLD mRNA (PMID 17942748)
- [Tetrachlorodibenzodioxin co-treated with Ethinyl Estradiol] results in increased expression of DLGAP2 mRNA (PMID 17942748)
- [Tetrachlorodibenzodioxin co-treated with Carbon Tetrachloride] results in increased expression of DLK1 mRNA (PMID 27693115)
- [TIPARP gene mutant form results in increased susceptibility to Tetrachlorodibenzodioxin] which results in decreased expression of DLL4 mRNA (PMID 25975270)
- [Tetrachlorodibenzodioxin co-treated with Ethinyl Estradiol] results in increased expression of DLX5 mRNA (PMID 17942748)
- [Tetrachlorodibenzodioxin co-treated with Ethinyl Estradiol] results in increased expression of DMRTB1 mRNA (PMID 17942748)
- [Tetrachlorodibenzodioxin co-treated with Ethinyl Estradiol] results in increased expression of DMTN mRNA (PMID 17942748)
- [TIPARP gene mutant form results in increased susceptibility to Tetrachlorodibenzodioxin] which results in increased expression of DNA2 mRNA (PMID 25975270)
- [Tetrachlorodibenzodioxin co-treated with Ethinyl Estradiol] results in increased expression of DNAI1 mRNA (PMID 17942748)
- [Tetrachlorodibenzodioxin co-treated with Ethinyl Estradiol] results in decreased expression of DNAJA3 mRNA (PMID 17942748)
- [Tetrachlorodibenzodioxin co-treated with Ethinyl Estradiol] results in increased expression of DNAJB1 mRNA (PMID 17942748)
- [TIPARP gene mutant form results in increased susceptibility to Tetrachlorodibenzodioxin] which results in increased expression of DNAJB3 mRNA (PMID 25975270)
- [Tetrachlorodibenzodioxin co-treated with Ethinyl Estradiol] results in increased expression of DNAJB4 mRNA (PMID 17942748)
- [TIPARP gene mutant form results in increased susceptibility to Tetrachlorodibenzodioxin] which results in increased expression of DNAJB4 mRNA (PMID 25975270)
- [Tetrachlorodibenzodioxin co-treated with Ethinyl Estradiol] results in decreased expression of DNAJB6 mRNA (PMID 17942748)
- [TIPARP gene mutant form results in increased susceptibility to Tetrachlorodibenzodioxin] which results in increased expression of DNAJB8 mRNA (PMID 25975270)
- [Tetrachlorodibenzodioxin co-treated with EGF protein] inhibits the reaction [[Dexamethasone co-treated with Rosiglitazone co-treated with 1-Methyl-3-isobutylxanthine co-treated with INS1 protein] results in increased expression of DNAJB9 mRNA] (PMID 16054899)
- [Tetrachlorodibenzodioxin co-treated with EGF protein] results in decreased expression of DNAJB9 mRNA (PMID 16054899)
- Tetrachlorodibenzodioxin inhibits the reaction [[Dexamethasone co-treated with Rosiglitazone co-treated with 1-Methyl-3-isobutylxanthine co-treated with INS1 protein] results in increased expression of DNAJB9 mRNA] (PMID 16054899)
- [Decitabine co-treated with Tetrachlorodibenzodioxin] results in decreased expression of DNAJC3 mRNA (PMID 15251184)
- [Tetrachlorodibenzodioxin co-treated with Ethinyl Estradiol] results in increased expression of DNAJC3 mRNA (PMID 17942748)
- [Tetrachlorodibenzodioxin co-treated with Ethinyl Estradiol] results in increased expression of DNAJC5B mRNA (PMID 17942748)
- [Tetrachlorodibenzodioxin co-treated with Ethinyl Estradiol] results in increased expression of DNASE1 mRNA (PMID 17942748)
- [Tetrachlorodibenzodioxin co-treated with Ethinyl Estradiol] results in increased expression of DNM1L mRNA (PMID 17942748)
- [Tetrachlorodibenzodioxin co-treated with Ethinyl Estradiol] results in increased expression of DNM2 mRNA (PMID 17942748)
- [Tetrachlorodibenzodioxin co-treated with Ethinyl Estradiol] results in increased expression of DNMT1 mRNA (PMID 17942748)
- [Tetrachlorodibenzodioxin co-treated with Ethinyl Estradiol] results in increased expression of DNMT3A mRNA (PMID 17942748)
- [TIPARP gene mutant form results in increased susceptibility to Tetrachlorodibenzodioxin] which results in increased expression of DNMT3A mRNA (PMID 25975270)
- [Tetrachlorodibenzodioxin co-treated with Ethinyl Estradiol] results in increased expression of DNMT3L mRNA (PMID 17942748)
- [Tetrachlorodibenzodioxin co-treated with Ethinyl Estradiol] results in increased expression of DNTT mRNA (PMID 17942748)
- [Tetrachlorodibenzodioxin co-treated with Ethinyl Estradiol] results in increased expression of DOK1 mRNA (PMID 17942748)
- [Tetrachlorodibenzodioxin co-treated with Ethinyl Estradiol] results in increased expression of DOK2 mRNA (PMID 17942748)
- [Tetrachlorodibenzodioxin co-treated with Ethinyl Estradiol] results in increased expression of DOK3 mRNA (PMID 17942748)
- [Tetrachlorodibenzodioxin co-treated with Ethinyl Estradiol] results in increased expression of DOK4 mRNA (PMID 17942748)
- [Tetrachlorodibenzodioxin co-treated with Ethinyl Estradiol] results in increased expression of DP1 mRNA (PMID 17942748)
- [Tetrachlorodibenzodioxin co-treated with Ethinyl Estradiol] results in increased expression of DPAGT1 mRNA (PMID 17942748)
- [Tetrachlorodibenzodioxin co-treated with Ethinyl Estradiol] results in increased expression of DPF2 mRNA (PMID 17942748)
- [Tetrachlorodibenzodioxin co-treated with Ethinyl Estradiol] results in increased expression of DPF3 mRNA (PMID 17942748)
- [Tetrachlorodibenzodioxin co-treated with Ethinyl Estradiol] results in increased expression of DPP3 mRNA (PMID 17942748)
- [Tetrachlorodibenzodioxin co-treated with Ethinyl Estradiol] results in increased expression of DPP8 mRNA (PMID 17942748)
- [TIPARP gene mutant form results in increased susceptibility to Tetrachlorodibenzodioxin] which results in decreased expression of DPY19L3 mRNA (PMID 25975270)
- [Tetrachlorodibenzodioxin co-treated with Ethinyl Estradiol] results in increased expression of DRG1 mRNA (PMID 17942748)
- [Tetrachlorodibenzodioxin co-treated with Ethinyl Estradiol] results in increased expression of DRG2 mRNA (PMID 17942748)
- [Tetrachlorodibenzodioxin co-treated with Ethinyl Estradiol] results in increased expression of DROSHA mRNA (PMID 17942748)
- [Tetrachlorodibenzodioxin co-treated with FGF2 protein] results in increased expression of DSC1 mRNA (PMID 23212921)
- [Tetrachlorodibenzodioxin co-treated with Ethinyl Estradiol] results in increased expression of DSC2 mRNA (PMID 17942748)
- Tetrachlorodibenzodioxin inhibits the reaction [Estradiol results in increased expression of DSC2 mRNA] (PMID 24052564)
- [TIPARP gene mutant form results in increased susceptibility to Tetrachlorodibenzodioxin] which results in increased expression of DSC2 mRNA (PMID 25975270)
- [Tetrachlorodibenzodioxin analog co-treated with FGF2 protein] results in increased expression of DSG1A mRNA (PMID 23212921)
- [Tetrachlorodibenzodioxin co-treated with FGF2 protein] results in increased expression of DSG3 mRNA (PMID 23212921)
- [Tetrachlorodibenzodioxin co-treated with FGF2 protein] results in increased expression of DSG3 protein (PMID 23212921)
- [Tetrachlorodibenzodioxin co-treated with Ethinyl Estradiol] results in increased expression of DSTN mRNA (PMID 17942748)
- [Tetrachlorodibenzodioxin co-treated with Ethinyl Estradiol] results in increased expression of DTNB mRNA (PMID 17942748)
- [Tetrachlorodibenzodioxin co-treated with Ethinyl Estradiol] results in increased expression of DTR mRNA (PMID 17942748)
- [Tetrachlorodibenzodioxin co-treated with Ethinyl Estradiol] results in increased expression of DTX3 mRNA (PMID 17942748)
- [TIPARP gene mutant form results in increased susceptibility to Tetrachlorodibenzodioxin] which results in increased expression of DTX4 mRNA (PMID 25975270)
- Tetrachlorodibenzodioxin inhibits the reaction [EGF protein results in increased expression of DUSP1 mRNA] (PMID 15667827)
- [Tetrachlorodibenzodioxin co-treated with Ethinyl Estradiol] results in increased expression of DUSP10 mRNA (PMID 17942748)
- [Tetrachlorodibenzodioxin co-treated with Ethinyl Estradiol] results in increased expression of DUSP12 mRNA (PMID 17942748)
- [Tetrachlorodibenzodioxin co-treated with Ethinyl Estradiol] results in increased expression of DUSP13B mRNA (PMID 17942748)
- [Tetrachlorodibenzodioxin co-treated with Ethinyl Estradiol] results in increased expression of DUSP22 mRNA (PMID 17942748)
- [TIPARP gene mutant form results in increased susceptibility to Tetrachlorodibenzodioxin] which results in decreased expression of DUSP7 mRNA (PMID 25975270)
- [Tetrachlorodibenzodioxin co-treated with Ethinyl Estradiol] results in increased expression of DUSP8 mRNA (PMID 17942748)
- [Tetrachlorodibenzodioxin co-treated with Ethinyl Estradiol] results in increased expression of DUT mRNA (PMID 17942748)
- [Tetrachlorodibenzodioxin co-treated with Ethinyl Estradiol] results in increased expression of DVL2 mRNA (PMID 17942748)
- [Tetrachlorodibenzodioxin co-treated with Ethinyl Estradiol] results in increased expression of DYNC1LI1 mRNA (PMID 17942748)
- [Tetrachlorodibenzodioxin co-treated with Ethinyl Estradiol] results in increased expression of DYNLL1 mRNA (PMID 17942748)
- [Tetrachlorodibenzodioxin co-treated with Ethinyl Estradiol] results in increased expression of DYNLRB2 mRNA (PMID 17942748)
- 2,4,5,2',4',5'-hexachlorobiphenyl promotes the reaction [Tetrachlorodibenzodioxin results in increased expression of DYSF mRNA] (PMID 21851831)
- Tetrachlorodibenzodioxin promotes the reaction [2,4,5,2',4',5'-hexachlorobiphenyl results in increased expression of DYSF mRNA] (PMID 21851831)
- [Tetrachlorodibenzodioxin co-treated with Ethinyl Estradiol] results in increased expression of E2F1 mRNA (PMID 17942748)
- E2F2 protein results in decreased susceptibility to Tetrachlorodibenzodioxin (PMID 20573986)
- [Tetrachlorodibenzodioxin co-treated with Ethinyl Estradiol] results in decreased expression of E2F6 mRNA (PMID 17942748)
- [Tetrachlorodibenzodioxin co-treated with Lipopolysaccharides] results in decreased methylation of E2F8 gene (PMID 21212295)
- [Tetrachlorodibenzodioxin co-treated with Ethinyl Estradiol] results in decreased expression of E4F1 mRNA (PMID 17942748)
- [Tetrachlorodibenzodioxin co-treated with Ethinyl Estradiol] results in decreased expression of EBF1 mRNA (PMID 17942748)
- [Tetrachlorodibenzodioxin co-treated with Ethinyl Estradiol] results in increased expression of EBF4 mRNA (PMID 17942748)
- [Tetrachlorodibenzodioxin co-treated with Ethinyl Estradiol] results in increased expression of EBI3 mRNA (PMID 17942748)
- [Tetrachlorodibenzodioxin co-treated with 2,4,5,2',4',5'-hexachlorobiphenyl co-treated with Diethylhexyl Phthalate co-treated with bisphenol A] results in decreased expression of EBP mRNA (PMID 28433925)
- [Tetrachlorodibenzodioxin co-treated with Ethinyl Estradiol] results in increased expression of EBP mRNA (PMID 17942748)
- [Tetrachlorodibenzodioxin co-treated with Ethinyl Estradiol] results in increased expression of EBPL mRNA (PMID 17942748)
- [Tetrachlorodibenzodioxin co-treated with Ethinyl Estradiol] results in increased expression of ECEL1 mRNA (PMID 17942748)
- TIPARP gene mutant form promotes the reaction [Tetrachlorodibenzodioxin results in increased expression of ECEL1 mRNA] (PMID 34129049)
- [TIPARP gene mutant form results in increased susceptibility to Tetrachlorodibenzodioxin] which results in increased expression of ECEL1 mRNA (PMID 25975270)
- [Tetrachlorodibenzodioxin co-treated with Ethinyl Estradiol] results in decreased expression of ECHDC2 mRNA (PMID 17942748)
- [Tetrachlorodibenzodioxin co-treated with Ethinyl Estradiol] results in increased expression of ECHDC3 mRNA (PMID 17942748)
- [Tetrachlorodibenzodioxin co-treated with 2,4,5,2',4',5'-hexachlorobiphenyl co-treated with Diethylhexyl Phthalate co-treated with bisphenol A] results in increased expression of ECI2 mRNA (PMID 28433925)
- [Tetrachlorodibenzodioxin co-treated with Ethinyl Estradiol] results in increased expression of ECI2 mRNA (PMID 17942748)
- [TIPARP gene mutant form results in increased susceptibility to Tetrachlorodibenzodioxin] which results in decreased expression of ECI2 mRNA (PMID 25975270)
- [Tetrachlorodibenzodioxin co-treated with 2,4,5,2',4',5'-hexachlorobiphenyl co-treated with Diethylhexyl Phthalate co-treated with bisphenol A] results in increased expression of ECI3 mRNA (PMID 28433925)
- [Tetrachlorodibenzodioxin co-treated with Ethinyl Estradiol] results in increased expression of EDEM1 mRNA (PMID 17942748)
- [Tetrachlorodibenzodioxin co-treated with Ethinyl Estradiol] results in increased expression of EDF1 mRNA (PMID 17942748)
- [Tetrachlorodibenzodioxin co-treated with Ethinyl Estradiol] results in decreased expression of EDN1 mRNA (PMID 17942748)
- [TIPARP gene mutant form results in increased susceptibility to Tetrachlorodibenzodioxin] which results in decreased expression of EDNRA mRNA (PMID 25975270)
- [Tetrachlorodibenzodioxin co-treated with Ethinyl Estradiol] results in increased expression of EED mRNA (PMID 17942748)
- [TIPARP gene mutant form results in increased susceptibility to Tetrachlorodibenzodioxin] which results in decreased expression of EEF1E1 mRNA (PMID 25975270)
- [Tetrachlorodibenzodioxin co-treated with Ethinyl Estradiol] results in increased expression of EEF1G mRNA (PMID 17942748)
- [Tetrachlorodibenzodioxin co-treated with Ethinyl Estradiol] results in increased expression of EEF2 mRNA (PMID 17942748)
- [Tetrachlorodibenzodioxin co-treated with Ethinyl Estradiol] results in increased expression of EEF2K mRNA (PMID 17942748)
- [Tetrachlorodibenzodioxin affects the methylation of EEIG2 intron] which results in increased expression of EEIG2 mRNA (PMID 33017471, 33017471)
- [TIPARP gene mutant form results in increased susceptibility to Tetrachlorodibenzodioxin] which results in decreased expression of EFHD2 mRNA (PMID 25975270)
- [Tetrachlorodibenzodioxin co-treated with Ethinyl Estradiol] results in increased expression of EFL1 mRNA (PMID 17942748)
- TIPARP gene mutant form promotes the reaction [Tetrachlorodibenzodioxin results in decreased expression of EFNA3 mRNA] (PMID 34129049)
- [Tetrachlorodibenzodioxin co-treated with Ethinyl Estradiol] results in decreased expression of EFNB3 mRNA (PMID 17942748)
- AG 1879 inhibits the reaction [EGF protein promotes the reaction [Tetrachlorodibenzodioxin inhibits the reaction [[Dexamethasone co-treated with 1-Methyl-3-isobutylxanthine] results in increased expression of PPARG protein]]] (PMID 16971554)
- EGF gene mutant form affects the susceptibility to Tetrachlorodibenzodioxin (PMID 11399798)
- EGF protein affects the susceptibility to Tetrachlorodibenzodioxin (PMID 12520078)
- EGF protein promotes the reaction [Tetrachlorodibenzodioxin inhibits the reaction [[Dexamethasone co-treated with 1-Methyl-3-isobutylxanthine] results in increased expression of PPARG protein]] (PMID 16971554)
- EGF protein results in decreased susceptibility to Tetrachlorodibenzodioxin (PMID 14514962)
- geldanamycin inhibits the reaction [Tetrachlorodibenzodioxin inhibits the reaction [EGF protein binds to EGFR protein]] (PMID 9664232)
- methyl-beta-cyclodextrin inhibits the reaction [EGF protein promotes the reaction [Tetrachlorodibenzodioxin inhibits the reaction [[Dexamethasone co-treated with 1-Methyl-3-isobutylxanthine] results in increased expression of PPARG protein]]] (PMID 16971554)
- [Tetrachlorodibenzodioxin co-treated with EGF protein] inhibits the reaction [[Dexamethasone co-treated with Rosiglitazone co-treated with 1-Methyl-3-isobutylxanthine co-treated with INS1 protein] results in decreased expression of EMP1 mRNA] (PMID 16054899)
- [Tetrachlorodibenzodioxin co-treated with EGF protein] inhibits the reaction [[Dexamethasone co-treated with Rosiglitazone co-treated with 1-Methyl-3-isobutylxanthine co-treated with INS1 protein] results in decreased expression of IFI47 mRNA] (PMID 16054899)
- [Tetrachlorodibenzodioxin co-treated with EGF protein] inhibits the reaction [[Dexamethasone co-treated with Rosiglitazone co-treated with 1-Methyl-3-isobutylxanthine co-treated with INS1 protein] results in decreased expression of IFNAR2 mRNA] (PMID 16054899)
- [Tetrachlorodibenzodioxin co-treated with EGF protein] inhibits the reaction [[Dexamethasone co-treated with Rosiglitazone co-treated with 1-Methyl-3-isobutylxanthine co-treated with INS1 protein] results in decreased expression of KLF4 mRNA] (PMID 16054899)
- [Tetrachlorodibenzodioxin co-treated with EGF protein] inhibits the reaction [[Dexamethasone co-treated with Rosiglitazone co-treated with 1-Methyl-3-isobutylxanthine co-treated with INS1 protein] results in decreased expression of TIMP1 mRNA] (PMID 16054899)
- [Tetrachlorodibenzodioxin co-treated with EGF protein] inhibits the reaction [[Dexamethasone co-treated with Rosiglitazone co-treated with 1-Methyl-3-isobutylxanthine co-treated with INS1 protein] results in increased expression of ENPP2 mRNA] (PMID 16054899)
- [Tetrachlorodibenzodioxin co-treated with EGF protein] inhibits the reaction [[Dexamethasone co-treated with Rosiglitazone co-treated with 1-Methyl-3-isobutylxanthine co-treated with INS1 protein] results in increased expression of EPHX2 mRNA] (PMID 16054899)
- [Tetrachlorodibenzodioxin co-treated with EGF protein] inhibits the reaction [[Dexamethasone co-treated with Rosiglitazone co-treated with 1-Methyl-3-isobutylxanthine co-treated with INS1 protein] results in increased expression of FABP4 mRNA] (PMID 16054899)
- [Tetrachlorodibenzodioxin co-treated with EGF protein] inhibits the reaction [[Dexamethasone co-treated with Rosiglitazone co-treated with 1-Methyl-3-isobutylxanthine co-treated with INS1 protein] results in increased expression of FGFR2 mRNA] (PMID 16054899)
- [Tetrachlorodibenzodioxin co-treated with EGF protein] inhibits the reaction [[Dexamethasone co-treated with Rosiglitazone co-treated with 1-Methyl-3-isobutylxanthine co-treated with INS1 protein] results in increased expression of GADD45G mRNA] (PMID 16054899)
- [Tetrachlorodibenzodioxin co-treated with EGF protein] inhibits the reaction [[Dexamethasone co-treated with Rosiglitazone co-treated with 1-Methyl-3-isobutylxanthine co-treated with INS1 protein] results in increased expression of HP mRNA] (PMID 16054899)
- [Tetrachlorodibenzodioxin co-treated with EGF protein] inhibits the reaction [[Dexamethasone co-treated with Rosiglitazone co-treated with 1-Methyl-3-isobutylxanthine co-treated with INS1 protein] results in increased expression of IGFBP3 mRNA] (PMID 16054899)
- [Tetrachlorodibenzodioxin co-treated with EGF protein] inhibits the reaction [[Dexamethasone co-treated with Rosiglitazone co-treated with 1-Methyl-3-isobutylxanthine co-treated with INS1 protein] results in increased expression of IGFBP5 mRNA] (PMID 16054899)
- [Tetrachlorodibenzodioxin co-treated with EGF protein] inhibits the reaction [[Dexamethasone co-treated with Rosiglitazone co-treated with 1-Methyl-3-isobutylxanthine co-treated with INS1 protein] results in increased expression of MAPK4 mRNA] (PMID 16054899)
- [Tetrachlorodibenzodioxin co-treated with EGF protein] inhibits the reaction [[Dexamethasone co-treated with Rosiglitazone co-treated with 1-Methyl-3-isobutylxanthine co-treated with INS1 protein] results in increased expression of NAMPT mRNA] (PMID 16054899)
- [Tetrachlorodibenzodioxin co-treated with EGF protein] inhibits the reaction [[Dexamethasone co-treated with Rosiglitazone co-treated with 1-Methyl-3-isobutylxanthine co-treated with INS1 protein] results in increased expression of PLIN2 mRNA] (PMID 16054899)
- [Tetrachlorodibenzodioxin co-treated with EGF protein] inhibits the reaction [[Dexamethasone co-treated with Rosiglitazone co-treated with 1-Methyl-3-isobutylxanthine co-treated with INS1 protein] results in increased expression of PPARG mRNA] (PMID 16054899)
- [Tetrachlorodibenzodioxin co-treated with EGF protein] inhibits the reaction [[Dexamethasone co-treated with Rosiglitazone co-treated with 1-Methyl-3-isobutylxanthine co-treated with INS1 protein] results in increased expression of PTP4A1 mRNA] (PMID 16054899)
- [Tetrachlorodibenzodioxin co-treated with EGF protein] inhibits the reaction [[Dexamethasone co-treated with Rosiglitazone co-treated with 1-Methyl-3-isobutylxanthine co-treated with INS1 protein] results in increased expression of TOB1 mRNA] (PMID 16054899)
- [Tetrachlorodibenzodioxin co-treated with EGF protein] results in decreased expression of EPHX2 mRNA (PMID 16054899)
- [Tetrachlorodibenzodioxin co-treated with EGF protein] results in decreased expression of FABP4 mRNA (PMID 16054899)
- [Tetrachlorodibenzodioxin co-treated with EGF protein] results in decreased expression of FGFR2 mRNA (PMID 16054899)
- [Tetrachlorodibenzodioxin co-treated with EGF protein] results in decreased expression of GADD45G mRNA (PMID 16054899)
- [Tetrachlorodibenzodioxin co-treated with EGF protein] results in decreased expression of HP mRNA (PMID 16054899)
- [Tetrachlorodibenzodioxin co-treated with EGF protein] results in decreased expression of IDH1 mRNA (PMID 16054899)
- [Tetrachlorodibenzodioxin co-treated with EGF protein] results in decreased expression of IGFBP3 mRNA (PMID 16054899)
- [Tetrachlorodibenzodioxin co-treated with EGF protein] results in decreased expression of IGFBP5 mRNA (PMID 16054899)
- [Tetrachlorodibenzodioxin co-treated with EGF protein] results in decreased expression of MAPK4 mRNA (PMID 16054899)
- [Tetrachlorodibenzodioxin co-treated with EGF protein] results in decreased expression of NAMPT mRNA (PMID 16054899)
- [Tetrachlorodibenzodioxin co-treated with EGF protein] results in decreased expression of PLIN2 mRNA (PMID 16054899)
- [Tetrachlorodibenzodioxin co-treated with EGF protein] results in decreased expression of PPARG mRNA (PMID 16054899)
- [Tetrachlorodibenzodioxin co-treated with EGF protein] results in decreased expression of PTP4A1 mRNA (PMID 16054899)
- [Tetrachlorodibenzodioxin co-treated with EGF protein] results in decreased expression of TOB1 mRNA (PMID 16054899)
- [Tetrachlorodibenzodioxin co-treated with EGF protein] results in increased expression of EMP1 mRNA (PMID 16054899)
- [Tetrachlorodibenzodioxin co-treated with EGF protein] results in increased expression of IFNAR2 mRNA (PMID 16054899)
- [Tetrachlorodibenzodioxin co-treated with EGF protein] results in increased expression of IGF1R mRNA (PMID 16054899)
- [Tetrachlorodibenzodioxin co-treated with EGF protein] results in increased expression of KLF4 mRNA (PMID 16054899)
- [Tetrachlorodibenzodioxin co-treated with EGF protein] results in increased expression of TIMP1 mRNA (PMID 16054899)
- [Tetrachlorodibenzodioxin co-treated with EGF protein] results in increased expression of VEGFD mRNA (PMID 16054899)
- Tetrachlorodibenzodioxin inhibits the reaction [EGF protein binds to EGFR protein] (PMID 6309801, 9664232)
- Tetrachlorodibenzodioxin inhibits the reaction [EGF protein results in increased expression of FGFR1 mRNA] (PMID 15667827)
- Tetrachlorodibenzodioxin inhibits the reaction [EGF protein results in increased expression of ID1 mRNA] (PMID 15667827)
- Tetrachlorodibenzodioxin inhibits the reaction [EGF protein results in increased expression of IL6 mRNA] (PMID 15667827)
- Tetrachlorodibenzodioxin inhibits the reaction [EGF protein results in increased expression of KLF10 mRNA] (PMID 15667827)
- Tetrachlorodibenzodioxin inhibits the reaction [EGF protein results in increased expression of KLF9 mRNA] (PMID 15667827)
- Tetrachlorodibenzodioxin inhibits the reaction [EGF protein results in increased expression of LCN2 mRNA] (PMID 15667827)
- Tetrachlorodibenzodioxin inhibits the reaction [EGF protein results in increased expression of NOTCH1 mRNA] (PMID 15667827)
- Tetrachlorodibenzodioxin inhibits the reaction [EGF protein results in increased expression of P2RX4 mRNA] (PMID 15667827)
- Tetrachlorodibenzodioxin inhibits the reaction [EGF protein results in increased expression of P4HA1 mRNA] (PMID 15667827)
- Tetrachlorodibenzodioxin inhibits the reaction [EGF protein results in increased expression of PKIG mRNA] (PMID 15667827)
- Tetrachlorodibenzodioxin inhibits the reaction [EGF protein results in increased expression of POSTN mRNA] (PMID 15667827)
- Tetrachlorodibenzodioxin inhibits the reaction [EGF protein results in increased expression of PPP2R5D mRNA] (PMID 15667827)
- Tetrachlorodibenzodioxin inhibits the reaction [EGF protein results in increased expression of SOD2 mRNA] (PMID 15667827)
- Tetrachlorodibenzodioxin inhibits the reaction [EGF protein results in increased expression of TINAGL1 mRNA] (PMID 15667827)
- [TGFA protein co-treated with EGF protein] affects the susceptibility to Tetrachlorodibenzodioxin (PMID 12520078)
- Tretinoin promotes the reaction [Tetrachlorodibenzodioxin results in decreased expression of EGF protein] (PMID 2260090)
- U 0126 inhibits the reaction [EGF protein promotes the reaction [Tetrachlorodibenzodioxin inhibits the reaction [[Dexamethasone co-treated with 1-Methyl-3-isobutylxanthine] results in increased expression of PPARG protein]]] (PMID 16971554)
- [Tetrachlorodibenzodioxin co-treated with Ethinyl Estradiol] results in increased expression of EGLN1 mRNA (PMID 17942748)
- [Tetrachlorodibenzodioxin co-treated with Ethinyl Estradiol] results in increased expression of EGLN2 mRNA (PMID 17942748)
- [Tetrachlorodibenzodioxin co-treated with Ethinyl Estradiol] results in increased expression of EGLN3 mRNA (PMID 17942748)
- Tetrachlorodibenzodioxin promotes the reaction [EGR1 protein binds to PTGES promoter] (PMID 25015655)
- Tetrachlorodibenzodioxin promotes the reaction [EGR1 protein binds to PTGS2 promoter] (PMID 25015655)
- [TIPARP gene mutant form results in increased susceptibility to Tetrachlorodibenzodioxin] which results in increased expression of EHBP1 mRNA (PMID 25975270)
- [Tetrachlorodibenzodioxin co-treated with Lipopolysaccharides] results in increased methylation of EHBP1L1 gene (PMID 21212295)
- [Tetrachlorodibenzodioxin co-treated with Ethinyl Estradiol] results in increased expression of EHD1 mRNA (PMID 17942748)
- [Tetrachlorodibenzodioxin co-treated with Ethinyl Estradiol] results in increased expression of EHD3 mRNA (PMID 17942748)
- [Tetrachlorodibenzodioxin co-treated with Ethinyl Estradiol] results in increased expression of EHD4 mRNA (PMID 17942748)
- [TIPARP gene mutant form results in increased susceptibility to Tetrachlorodibenzodioxin] which results in decreased expression of EHD4 mRNA (PMID 25975270)
- [Tetrachlorodibenzodioxin co-treated with Ethinyl Estradiol] results in increased expression of EHMT2 mRNA (PMID 17942748)
- [Tetrachlorodibenzodioxin co-treated with Ethinyl Estradiol] results in increased expression of EI24 mRNA (PMID 17942748)
- [TIPARP gene mutant form results in increased susceptibility to Tetrachlorodibenzodioxin] which results in increased expression of EID3 mRNA (PMID 25975270)
- [Tetrachlorodibenzodioxin co-treated with Ethinyl Estradiol] results in increased expression of EIF1 mRNA (PMID 17942748)
- [Tetrachlorodibenzodioxin co-treated with Ethinyl Estradiol] results in increased expression of EIF1A mRNA (PMID 17942748)
- [TIPARP gene mutant form results in increased susceptibility to Tetrachlorodibenzodioxin] which results in decreased expression of EIF1AD mRNA (PMID 25975270)
- [TIPARP gene mutant form results in increased susceptibility to Tetrachlorodibenzodioxin] which results in decreased expression of EIF2AK3 mRNA (PMID 25975270)
- [Tetrachlorodibenzodioxin co-treated with Ethinyl Estradiol] results in increased expression of EIF2B4 mRNA (PMID 17942748)
- [TIPARP gene mutant form results in increased susceptibility to Tetrachlorodibenzodioxin] which results in decreased expression of EIF2B4 mRNA (PMID 25975270)
- [Tetrachlorodibenzodioxin co-treated with Ethinyl Estradiol] results in increased expression of EIF2S1 mRNA (PMID 17942748)
- [Tetrachlorodibenzodioxin co-treated with Ethinyl Estradiol] results in increased expression of EIF2S2 mRNA (PMID 17942748)
- [Tetrachlorodibenzodioxin co-treated with Ethinyl Estradiol] results in increased expression of EIF3A mRNA (PMID 17942748)
- [Tetrachlorodibenzodioxin co-treated with Ethinyl Estradiol] results in increased expression of EIF3D mRNA (PMID 17942748)
- [Tetrachlorodibenzodioxin co-treated with Ethinyl Estradiol] results in increased expression of EIF3E mRNA (PMID 17942748)
- [Tetrachlorodibenzodioxin co-treated with Ethinyl Estradiol] results in increased expression of EIF3F mRNA (PMID 17942748)
- [Tetrachlorodibenzodioxin co-treated with Ethinyl Estradiol] results in increased expression of EIF3G mRNA (PMID 17942748)
- [Tetrachlorodibenzodioxin co-treated with Ethinyl Estradiol] results in increased expression of EIF3H mRNA (PMID 17942748)
- [Tetrachlorodibenzodioxin co-treated with Ethinyl Estradiol] results in increased expression of EIF3I mRNA (PMID 17942748)
- [Tetrachlorodibenzodioxin co-treated with Ethinyl Estradiol] results in increased expression of EIF3J mRNA (PMID 17942748)
- [Tetrachlorodibenzodioxin co-treated with Ethinyl Estradiol] results in increased expression of EIF3L mRNA (PMID 17942748)
- [Tetrachlorodibenzodioxin co-treated with Ethinyl Estradiol] results in increased expression of EIF4A3 mRNA (PMID 17942748)
- [Tetrachlorodibenzodioxin co-treated with Ethinyl Estradiol] results in increased expression of EIF4B mRNA (PMID 17942748)
- [Tetrachlorodibenzodioxin co-treated with Ethinyl Estradiol] results in increased expression of EIF4E mRNA (PMID 17942748)
- [Tetrachlorodibenzodioxin co-treated with Ethinyl Estradiol] results in increased expression of EIF5 mRNA (PMID 17942748)
- [Tetrachlorodibenzodioxin co-treated with Ethinyl Estradiol] results in increased expression of EIF6 mRNA (PMID 17942748)
